Reaction: PMF [side 1] + choline [side 1] = PMF [side 2] + choline [side 2]
Mass and charge balanced. Transport between compartments.
Compounds:
- PMF (MNXM01; mnx:PMF), H, charge 1, SMILES [H+]
- choline (MNXM90; chebi:15354), C5H14NO, charge 1, SMILES C[N+](C)(C)CCO

The same reaction in each source database:
- BiGG: Choline C5H14NO [cytosol] + H+ [cytosol] = Choline C5H14NO [extracellular] + H+ [extracellular]
- BiGG: Choline C5H14NO [cytosol] + H+ [cytosol] = Choline C5H14NO [periplasm] + H+ [periplasm]
- MetaCyc: choline [outside] + H+ [outside] => choline [inside] + H+ [inside]
- MetaCyc: H+ [outside] + choline [outside] <=> H+ [inside] + choline [inside]
- Rhea: choline(in) + H(+)(in) = choline(out) + H(+)(out)
- ModelSEED: H+ [outside] + Choline [outside] = H+ [inside] + Choline [inside]
- VMH: h [periplasm] + Choline [periplasm] => h [cytosol] + Choline [cytosol]
- VMH: h [extracellular] + Choline [extracellular] => h [cytosol] + Choline [cytosol]

Names: Choline transport via proton symport; Choline transport via proton symport (periplasm); choline:proton symport; TRANS-RXN-99.cp; Choline transport protein; choline transport via proton symport; choline transport via proton symport, reversible; HNM1

Source identifiers: BiGG CHLt2, BiGG CHLt2pp, MetaCyc TRANS-RXN-319, MetaCyc TRANS-RXN-99, Rhea 28843, ModelSEED rxn08213, ModelSEED rxn09692, VMH CHLt2pp, VMH CHLt2r, VMH CHLt2rpp
MetaNetX MNXR198905
